Organism: Mus musculus (Mouse)

Member: Folylpolyglutamate synthase, mitochondrial, gene Fpgs, UniProt P48760, EC 6.3.2.17
  (6S)-5,6,7,8-tetrahydrofolyl-(gamma-L-Glu)(n) + L-glutamate + ATP = (6S)-5,6,7,8-tetrahydrofolyl-(gamma-L-Glu)(n+1) + ADP + phosphate + H(+) [RHEA:10580] PMID:11772020, PMID:6548641, PMID:7592937
  Cofactors: a monovalent cation
  Regulation: Inhibited by ammonium sulfate. Inhibited by pentaglutamate derivative of DDATHF, but isoform 2 is inhibited to a greater extent at lower concentrations of the compound that is isoform 5. Isoform 5 is virtually unaffected by H(4)PteGlu(5) and 5,10-CH(2)-H(4)PteGlu(5) at concentrations that substantially inhibits the activity of isoform 2. Isoform 2 and 5 are equally sensitive to polyglutamates of 10-CHO-H(4)-PteGlu.
  Location: [Isoform 1]: Mitochondrion inner membrane. Mitochondrion matrix. [Isoform 2]: Cytoplasm

Pathway: tetrahydrofolylpolyglutamate biosynthesis (cofactor biosynthesis) in Mus musculus (Mouse).
